A mathematical model (cellular organisms)

Compartments: Cytosol (size 1) GO:0005829; ER (size 1) GO:0005783

Species
- Galpha_GTP [Cytosol]: initial 1; CHEBI:15996; UniProt P29992 GNA11
- APLC [Cytosol]: initial 9; UniProt Q9NQ66 PLCB1
- IP3 [Cytosol]: initial 1; CHEBI:16595
- Calcium [ER]: symbol Ca_ER; initial 1000; CHEBI:29108
- Calcium [Cytosol]: symbol Ca_Cyt; initial 200; CHEBI:29108
- PLC [Cytosol]: initial 1; UniProt Q9NQ66 PLCB1
- Diacylglycerol [Cytosol]: symbol DG; initial 1; CHEBI:18035

Reactions
1. R1: (nothing) => Galpha_GTP [Cytosol]
   rate = Cytosol * k0
   GO:0006417
2. R2: (nothing) => Galpha_GTP [Cytosol]
   rate = Cytosol * k1 * Galpha_GTP
   GO:0045745
3. R3: Galpha_GTP [Cytosol] => (nothing)
   rate = Cytosol * k2 * Raplc * Galpha_GTP
   GO:0003924
4. R4: Galpha_GTP [Cytosol] => (nothing)
   rate = Cytosol * k3 * Rpkc * Galpha_GTP
   GO:0045744
5. R5: (nothing) => APLC [Cytosol]
   modifier: PLC [Cytosol] (raises the rate)
   rate = Cytosol * k4 * Rgalpha_gtp * Rdg * PLC
   GO:0016004
6. R6: APLC [Cytosol] => (nothing)
   rate = Cytosol * k5 * APLC
   GO:0004859
7. R7: (nothing) => IP3 [Cytosol]
   modifier: APLC [Cytosol] (raises the rate)
   rate = Cytosol * k6 * APLC
   GO:0007200, GO:0004435, EC 3.1.4.11
8. R8: IP3 [Cytosol] => (nothing)
   rate = Cytosol * k7 * IP3
   GO:0032961
9. R9: 0.001 Calcium [ER] <=> 0.01 Calcium [Cytosol]
   rate = ER * (k8 * Rip3 * Rer - k9 * Rcyt1)
   GO:0006816
10. R10: 0.05 Calcium [Cytosol] => (nothing)
   rate = Cytosol * k10 * Rcyt2
   GO:0006816
11. R11: (nothing) => 0.05 Calcium [Cytosol]
   rate = Cytosol * k11
   GO:0006816

Rules and equations
- DG = IP3
- Raplc = APLC / (Kp + APLC)
- Rpkc = DG / (Kd + DG) * Ca_Cyt / (Kr + Ca_Cyt)
- Rgalpha_gtp = Galpha_GTP^n / (Kg^n + Galpha_GTP^n)
- Rdg = DG^m / (Kd^m + DG^m)
- Rip3 = IP3^3 / (Ks^3 + IP3^3)
- Rcyt1 = Ca_Cyt / (Kc1 + Ca_Cyt)
- Rcyt2 = Ca_Cyt / (Kc2 + Ca_Cyt)
- Rer = Ca_ER^w / (Ker^w + Ca_ER^w)
- PLC = Cplc_total - APLC

Parameters
Kp = 4; Kd = 10; Kr = 200; n = 4; Kg = 25; m = 2; Ks = 25; Kc1 = 1000; Kc2 = 2000; w = 3; Ker = 75; Cplc_total = 10
k0 = 0.1; k1 = 3.4; k2 = 4; k3 = 4.5; k4 = 1.2; k5 = 0.12; k6 = 14; k7 = 2; k8 = 10500; k9 = 600; k10 = 3000; k11 = 260

This is Wang2007 - ATP induced intracellular Calcium Oscillation (BioModels BIOMD0000000145).

Organism: cellular organisms
Publication: PMID 17188305
Annotated as: KEGG hsa04020, GO:0051482

Wang2007 - ATP induced intracellular Calicum Oscillation
The model simulate the ATP-induced intracellular Ca2+ oscillations and the quantitative effect of ATP concentration on the oscillation characteristics such as the duration, peak concentration of intracellular Ca2+ and average interval.
This model is described in the article:
A quantitative kinetic model for ATP-induced intracellular Ca2+ oscillations.
Wang J, Huang X, Huang W.
J. Theor. Biol. 2007 Apr; 245(3): 510-519
Abstract:
A quantitative kinetic model is proposed to simulate the ATP-induced intracellular Ca(2+) oscillations. The quantitative effect of ATP concentration upon the oscillations was successfully simulated. Our simulation results support previous experimental explanations that the Ca(2+) oscillations are mainly due to interaction of Ca(2+) release from the endoplasmic reticulum (ER) and the ATP-dependent Ca(2+) pump back into the ER, and the oscillations are prolonged by extracellular Ca(2+) entry that maintains the constant Ca(2+) supplies to its intracellular stores. The model is also able to simulate the sudden disappearance phenomenon of the Ca(2+) oscillations observed in some cell types by taking into account of the biphasic characteristic of the Ca(2+) release from the endoplasmic reticulum (ER). Moreover, the model simulation results for the Ca(2+) oscillations characteristics such as duration, peak [Ca(2+)](cyt), and average interval, etc., lead to prediction of some possible factors responsible for the variations of Ca(2+) oscillations in different types of cells.